BH0651 regulon
Bacillus licheniformis DSM 13, RegPrecise 3

Biological process: Multidrug resistance; Multidrug efflux
Regulator family: GntR/Others
Regulator locus tag: BLi00208, BLi02114
Regulog: BH0651 - Bacillales
Regulator type: Transcription factor
Size: 6 genes in 2 operons
Method: comparative genomics reconstruction; positions are relative to the first gene's start codon

Regulated operons:
Operon BH0651-BH0652-BH0653
  Site: TGTTATAACTGTTTATATTGTATATATACAGTTATAACG at -58 (score 7)
  BH0651 (BLi02114): Transcriptional regulator, GntR family
  BH0652 (BLi02113): ABC-type multidrug transport system, ATPase component
  BH0653 (BLi02112): ABC-type multidrug transport system, permease component
Operon BH0651-BH0652-BH0653
  Site: TGTGTATATTGTACATATTGTGTATATTGTATATAAACA at -53 (score 7.5)
  BH0651 (BLi00208): Transcriptional regulator, GntR family
  BH0652 (BLi00207): ABC-type multidrug transport system, ATPase component
  BH0653 (BLi00206): ABC-type multidrug transport system, permease component
